MNXR169875: reaction in the MetaNetX namespace

Reaction: reduced [NADPH--hemoprotein reductase] + (5Z,8Z,11Z,14Z)-eicosatetraenoate + O2 = oxidized [NADPH--hemoprotein reductase] + (11R)-hydroxy-(5Z,8Z,12E,14Z)-eicosatetraenoate + H2O
Not balanced or not checked.
Compounds:
- reduced [NADPH--hemoprotein reductase] (MNXM1090405; rheaG:11964)
- (5Z,8Z,11Z,14Z)-eicosatetraenoate (MNXM1107770; chebi:32395), C20H31O2, charge -1, SMILES CCCCC/C=C\C/C=C\C/C=C\C/C=C\CCCC(=O)[O-]
- O2 (MNXM735438; chebi:15379), O2, charge 0, SMILES O=O
- oxidized [NADPH--hemoprotein reductase] (MNXM1090406; rheaG:11965)
- (11R)-hydroxy-(5Z,8Z,12E,14Z)-eicosatetraenoate (MNXM732977; chebi:78836), C20H31O3, charge -1, SMILES CCCCC/C=C\C=C\[C@H](O)C/C=C\C/C=C\CCCC(=O)[O-]
- H2O (WATER; mnx:WATER), H2O, charge 0, SMILES [H]O[H]

The same reaction in each source database:
- Rhea 52492: (5Z,8Z,11Z,14Z)-eicosatetraenoate + reduced [NADPH--hemoprotein reductase] + O2 = (11R)-hydroxy-(5Z,8Z,12E,14Z)-eicosatetraenoate + oxidized [NADPH--hemoprotein reductase] + H2O + H(+)
